Arabidopsis thaliana Cell Cycle (SBML model, repository sybila/biodivine-boolean-models)

Publication: PMID 26340681

Cell cycle control is fundamental in eukaryotic development. Several modeling efforts have been used to integrate the complex network of interacting molecular components involved in cell cycle dynamics. In this paper, we aimed at recovering the regulatory logic upstream of previously known components of cell cycle control, with the aim of understanding the mechanisms underlying the emergence of the cyclic behavior of such components. We focus on Arabidopsis thaliana, but given that many components of cell cycle regulation are conserved among eukaryotes, when experimental data for this system was not available, we considered experimental results from yeast and animal systems. We are proposing a Boolean gene regulatory network (GRN) that converges into only one robust limit cycle attractor that closely resembles the cyclic behavior of the key cell-cycle molecular components and other regulators considered here. We validate the model by comparing our in silico configurations with data from loss- and gain-of-function mutants, where the endocyclic behavior also was recovered. Additionally, we approximate a continuous model and recovered the temporal periodic expression profiles of the cell-cycle molecular components involved, thus suggesting that the single limit cycle attractor recovered with the Boolean model is not an artifact of its discrete and synchronous nature, but rather an emergent consequence of the inherent characteristics of the regulatory logic proposed here. This dynamical model, hence provides a novel theoretical framework to address cell cycle regulation in plants, and it can also be used to propose novel predictions regarding cell cycle regulation in other eukaryotes.

Compartments: cytosol

Species
- MYB3R1/4: symbol S_1; initial 0; levels 0-1. Protein name: Myb-related protein 3R-1/MYB transcription factor Gene name: MYB3R-1/MYB3R4 UniProt ID: Q9S7G7/Q94FL9 Gene ID: 829409/831023
- E2Fb: symbol S_2; initial 0; levels 0-1. Protein name: Transcription factor E2FB Gene name: E2FB UniProt ID: Q9FV71 Gene ID: 832283
- CYCB1;1: symbol S_3; initial 0; levels 0-1. Protein name: Cyclin-B1-1 Gene name: CYCB1-1 UniProt ID: P30183 Gene ID: 829904
- APC/C: symbol S_4; initial 0; levels 0-1. Anaphase-promoting complex/Cyclosome
- CDKB1;1: symbol S_5; initial 0; levels 0-1. Protein name: Retinoblastoma-related protein 1 Gene name: RBR1 Uniprot ID: Q9LKZ3 Gene ID: 820408
- CYCD3;1: symbol S_6; initial 0; levels 0-1. Protein name: Cyclin-D3-1 Gene name: CYCD3-1 UniProt ID: P42753 Gene ID: 829564
- E2Fe: symbol S_7; initial 0; levels 0-1. Protein name: E2F transcription factor-like E2FE Gene name: E2FE UniProt ID: Q8LSZ4 Gene ID: 823971
- MYB77: symbol S_8; initial 0; levels 0-1. Protein name: MYB77 Gene name: AtMYB77 UniProt ID: O49745 Gene ID: 824168
- RBR: symbol S_9; initial 0; levels 0-1. Retinoblastoma-related protein 1 Gene name: RBR1 UniProt ID: Q9LKZ3 Gene ID: 820408
- KRP1: symbol S_10; initial 0; levels 0-1. Protein name: Cyclin-dependent kinase inhibitor 1 Gene name: KRP1 UniProt ID: Q67Y93
- CYCA2;3: symbol S_11; initial 0; levels 0-1. Protein name: Cyclin-A2-3 Gene name: CYCA2-3 UniProt ID: Q38819 Gene ID: 838127
- SCF: symbol S_12; initial 0; levels 0-1. Skp1/Cullin/F-box
- E2Fc: symbol S_13; initial 0; levels 0-1. Protein name: Transcription factor E2FC Gene name: E2FC UniProt ID: Q9FV70 Gene ID: 841202
- E2Fa: symbol S_14; initial 0; levels 0-1. Protein name: Transcription factor E2FA Gene ID: 818174 Gene name: E2FA UniProt ID: Q9FNY0

Logical rules
- MYB3R1/4: level 1 if S_8 = 1 or S_1 = 1 and S_3 = 1 and not (S_10 = 1); otherwise 0
   inputs: KRP1 (inhibits), MYB77 (activates), MYB3R1/4 (activates), CYCB1;1 (activates)
   MYB3R1/4 in conjunction with CYCB1;1 actuvates MYB3R1/4. MYB77 activates MYB3R1/4. KRP1 inhibits MYB3R1/4.
- E2Fb: level 1 if S_14 = 1 and not (S_9 = 1); otherwise 0
   inputs: RBR (inhibits), E2Fa (activates)
   RBR inhibits E2Fb. E2Fa activates E2Fb.
- CYCB1;1: level 1 if S_1 = 1 and not (S_4 = 1) or S_2 = 1 and (S_6 = 1 and not (S_10 = 1) or not (S_9 = 1)) and not (S_4 = 1 or S_13 = 1) or S_8 = 1 and not (S_4 = 1); otherwise 0
   inputs: KRP1 (inhibits), MYB77 (activates), E2Fc (inhibits), CYCD3;1 (activates), E2Fb (activates), MYB3R1/4 (activates), APC/C (inhibits), RBR (inhibits)
   MYB3R1/4 activates CYCB1;1. KRP1 in conjunction with CYCD3;1 inhibits CYCB1;1. APC/C inhibits CYCB1;1. MYB77 activates CYCB1;1. RBR inhibits CYCB1;1. E2Fb activates CYCB1;1. E2Fc inhibits CYCB1;1.
- APC/C: level 1 if S_8 = 1 and not (S_7 = 1) or S_1 = 1 and not (S_7 = 1) or S_14 = 1 and not (S_7 = 1 or S_9 = 1); otherwise 0
   inputs: MYB77 (activates), MYB3R1/4 (activates), RBR (inhibits), E2Fe (inhibits), E2Fa (activates)
   E2Fa activates APC/C. E2Fe inhibits APC/C. MYB3R1/4 activates APC/C. MYB77 activates APC/C. RBR inhibits APC/C.
- CDKB1;1: level 1 if S_8 = 1 or S_2 = 1 and (not (S_9 = 1) or S_6 = 1 and not (S_10 = 1)) and not (S_13 = 1) or S_1 = 1; otherwise 0
   inputs: KRP1 (inhibits), MYB77 (activates), E2Fc (inhibits), CYCD3;1 (activates), E2Fb (activates), MYB3R1/4 (activates), RBR (inhibits)
   MYB77 activates CDKB1;1. E2Fb activates CDKB1;1 when KRP1 is inactive and CYCD3;1 is active or when RBR is inactive. MYB3R1/4 activates CDKB1;1. E2Fc inhibits CDKB1;1.
- CYCD3;1: level 1 if not (S_12 = 1); otherwise 0
   inputs: SCF (inhibits)
   SCF inhibits CYCD3;1.
- E2Fe: level 1 if S_2 = 1 and (not (S_9 = 1) or not (S_10 = 1) and S_6 = 1) or S_8 = 1 or S_6 = 1 and not (S_10 = 1) and not (S_8 = 1) and not (S_13 = 1) and not (S_2 = 1) and not (S_9 = 1) or S_9 = 1 and not (S_10 = 1) and not (S_8 = 1) and not (S_13 = 1) and not (S_6 = 1) and not (S_2 = 1) or S_6 = 1 and S_2 = 1 and S_9 = 1 and not (S_10 = 1) and not (S_8 = 1) and not (S_13 = 1) or S_6 = 1 and S_10 = 1 and S_2 = 1 and not (S_8 = 1) and not (S_13 = 1) and not (S_9 = 1) or S_6 = 1 and S_10 = 1 and not (S_8 = 1) and not (S_13 = 1) and not (S_2 = 1) and not (S_9 = 1) or S_10 = 1 and not (S_8 = 1) and not (S_13 = 1) and not (S_6 = 1) and not (S_2 = 1) and not (S_9 = 1) or S_9 = 1 and S_10 = 1 and not (S_8 = 1) and not (S_13 = 1) and not (S_6 = 1) and not (S_2 = 1) or S_6 = 1 and S_9 = 1 and not (S_10 = 1) and not (S_8 = 1) and not (S_13 = 1) and not (S_2 = 1) or S_2 = 1 and S_10 = 1 and S_9 = 1 and not (S_8 = 1) and not (S_13 = 1) and not (S_6 = 1) or S_2 = 1 and S_10 = 1 and S_13 = 1 and not (S_8 = 1) and not (S_6 = 1) and not (S_9 = 1) or S_6 = 1 and S_10 = 1 and S_2 = 1 and S_9 = 1 and not (S_8 = 1) and not (S_13 = 1) or S_2 = 1 and S_10 = 1 and not (S_8 = 1) and not (S_13 = 1) and not (S_6 = 1) and not (S_9 = 1) or S_2 = 1 and not (S_10 = 1) and not (S_8 = 1) and not (S_13 = 1) and not (S_6 = 1) and not (S_9 = 1) or S_6 = 1 and S_10 = 1 and S_9 = 1 and not (S_8 = 1) and not (S_13 = 1) and not (S_2 = 1) or S_2 = 1 and S_9 = 1 and not (S_10 = 1) and not (S_8 = 1) and not (S_13 = 1) and not (S_6 = 1) or not (S_10 = 1 or S_8 = 1 or S_13 = 1 or S_6 = 1 or S_2 = 1 or S_9 = 1); otherwise 0
   inputs: KRP1 (dual effect), MYB77 (dual effect), E2Fc (dual effect), CYCD3;1 (dual effect), E2Fb (dual effect), RBR (dual effect)
   E2Fb activates E2Fe. CYCD3;1 activates E2Fe when KRP1 is inactive. MYB77 activates E2Fe. E2Fc inhibits E2Fc.
- MYB77: level 1 if S_2 = 1 and (S_6 = 1 and not (S_10 = 1) or not (S_9 = 1)); otherwise 0
   inputs: KRP1 (inhibits), CYCD3;1 (activates), E2Fb (activates), RBR (inhibits)
   E2Fb activates MYB77 when CYCD3;1 is active and KRP1 is inactive or when RBR is inactive.
- RBR: level 1 if S_14 = 1 and (S_10 = 1 or not (S_6 = 1)) and not (S_9 = 1 and (S_10 = 1 or not (S_6 = 1))) or S_1 = 1 and (S_10 = 1 or not (S_6 = 1)); otherwise 0
   inputs: KRP1 (activates), CYCD3;1 (inhibits), MYB3R1/4 (activates), RBR (inhibits), E2Fa (activates)
   E2Fa (when KRP1 is active and CYCD3;1 is inactive) activates RBR. MYB3R1/4 (when KRP1 is active and CYCD3;1 is inactive) activates RBR. RBR (when KRP1 is active and CYCD3;1 is inactive) inhibits RBR.
- KRP1: level 1 if S_8 = 1 and not (S_5 = 1 and S_11 = 1 and S_12 = 1) or S_1 = 1 and not (S_5 = 1 and S_11 = 1 and S_12 = 1); otherwise 0
   inputs: MYB77 (activates), MYB3R1/4 (activates), CDKB1;1 (inhibits), CYCA2;3 (inhibits), SCF (inhibits)
   CDKB1;1 in conjunction with CYCA2;3 and SCF inhibits KRP1. MYB77 activates KRP1. MYB3R1/4 activates KRP1.
- CYCA2;3: level 1 if S_1 = 1 and not (S_4 = 1) or S_8 = 1 and not (S_4 = 1); otherwise 0
   inputs: MYB77 (activates), MYB3R1/4 (activates), APC/C (inhibits)
   MYB77 activates CYCA2;3. MYB3R1/4 activates CYCA2;3. APC/C inhibits CYCA2;3.
- SCF: level 1 if S_1 = 1 and not (S_4 = 1) or S_2 = 1 and (not (S_9 = 1) or S_6 = 1 and not (S_10 = 1)) and not (S_4 = 1); otherwise 0
   inputs: KRP1 (inhibits), CYCD3;1 (activates), E2Fb (activates), MYB3R1/4 (activates), APC/C (inhibits), RBR (inhibits)
   E2Fb activates SCF when CYCD3;1 is active and RBR is inactive or when RBR is inactive. MYB3R1/4 activates SCF. APC/C inhibits SCF.
- E2Fc: level 1 if S_1 = 1 and not (S_12 = 1 and S_6 = 1 and not (S_10 = 1)) or S_14 = 1 and not (S_9 = 1 or S_12 = 1 and S_6 = 1 and not (S_10 = 1)); otherwise 0
   inputs: KRP1 (activates), CYCD3;1 (inhibits), MYB3R1/4 (activates), RBR (inhibits), SCF (inhibits), E2Fa (activates)
   SCF (when KRP1 is inactve and CYCD3;1 is active) inhibits E2Fc. MYB3R1/4 activates E2Fc. E2Fa binds to and activates E2Fc. RBR inhibits E2Fc.
- E2Fa: level 1 if S_5 = 1 and not (S_13 = 1) and not (S_11 = 1) and not (S_14 = 1) or S_11 = 1 and not (S_13 = 1) and not (S_5 = 1) and not (S_14 = 1) or S_14 = 1 and not (S_5 = 1 and S_11 = 1) or not (S_13 = 1 or S_5 = 1 or S_11 = 1 or S_14 = 1); otherwise 0
   inputs: E2Fc (inhibits), CDKB1;1 (dual effect), CYCA2;3 (dual effect), E2Fa (dual effect)
   E2Fc inhibits E2Fa. E2Fa activates E2Fa. CDK1;1 in conjunction with CYCA2;3 inhibits E2Fa. CDKB1;1 and CYCA2;3 are listed as positive regulators when the other three nodes are inactive in order to match the Boolean logic E2Fa = (E2Fa ∨ ¬E2Fc) ∧ ¬(CDKB1; 1 ∧ CYCA2; 3). These interactions are added in order to match the behavior in the original equation.